Polyisoprenoid Biosynthesis in Lactiplantibacillus plantarum
Subsystem of Ankrah2021 - Genome scale metabolic model of Drosophila gut microbe Lactobacillus plantarum (BioModels MODEL2002040006), a genome-scale metabolic model of Lactiplantibacillus plantarum. It holds 2 reactions and 4 genes.

1. Undecaprenyl diphosphate synthase (UDCPDPS), EC 2.5.1.31
   Farnesyl diphosphate + 8 Isopentenyl diphosphate → 8 Diphosphate + Undecaprenyl diphosphate  (cytoplasm)
   Genes: LpDm1_1158 and LpDm1_1728 and LpDm1_0278

2. Undecaprenyl-diphosphatase (UDCPDP), EC 3.6.1.27
   H2O + Undecaprenyl diphosphate → H+ + Phosphate + Undecaprenyl phosphate  (cytoplasm)
   Genes: LpDm1_2033

Genes: LpDm1_1158, LpDm1_1728, LpDm1_0278, LpDm1_2033